MNXR190906: DGTP:uridine 5'-phosphotransferase

Reaction: uridine + dGTP = UMP + H(+) + dGDP
Mass and charge balanced.
Compounds:
- uridine (MNXM1103104; chebi:16704), C9H12N2O6, charge 0, SMILES O=C1C=CN([C@@H]2O[C@H](CO)[C@@H](O)[C@H]2O)C(=O)N1
- dGTP (MNXM344; chebi:61429), C10H12N5O13P3, charge -4, SMILES NC1=NC2=C(N=CN2[C@H]2C[C@H](O)[C@@H](COP(=O)([O-])OP(=O)([O-])OP(=O)([O-])[O-])O2)C(=O)N1
- UMP (MNXM1104823; chebi:57865), C9H11N2O9P, charge -2, SMILES O=C1C=CN([C@@H]2O[C@H](COP(=O)([O-])[O-])[C@@H](O)[C@H]2O)C(=O)N1
- H(+) (MNXM1; mnx:PROTON), H, charge 1, SMILES [H+]
- dGDP (MNXM436; chebi:58595), C10H12N5O10P2, charge -3, SMILES NC1=NC2=C(N=CN2[C@H]2C[C@H](O)[C@@H](COP(=O)([O-])OP(=O)([O-])[O-])O2)C(=O)N1
EC numbers: 2.7.1.48 (uridine/cytidine kinase)

The same reaction in each source database:
- BiGG DGTUP (DGTP:uridine 5'-phosphotransferase): DGDP C10H12N5O10P2 + H+ + UMP C9H11N2O9P = DGTP C10H12N5O13P3 + Uridine
- BiGG DGUPP (DGTP uridine 5'-phosphotransferase): DGDP C10H12N5O10P2 + UMP C9H11N2O9P = DGTP C10H12N5O13P3 + Uridine
- ModelSEED rxn01370 (dGTP:uridine 5'-phosphotransferase; R01880): dGTP + Uridine = H+ + UMP + dGDP
- VMH URIK8: dGTP + Uridine => h + UMP + dGDP
